Remodeling of hepatic intermediary metabolism in fenofibrate-treated mice
Fenofibrate Simultaneously Induces Hepatic Fatty Acid Oxidation, Synthesis, and Elongation in Mice. Maaike H. Oosterveer, et al. J Biol Chem. 2009 Dec 4;284(49):34036-34044. PMC2797174, F5

Remodeling of hepatic intermediary metabolism in fenofibrate-treated mice. Fenofibrate treatment promotes adipose tissue lipolysis, thereby enhancing hepatic influx of glycerol and fatty acids. In the liver, fenofibrate promotes fatty acid β-oxidation in peroxisomes and mitochondria. PPARα target genes are indicated in blue (see also Ref. ). Acetyl-CoA generated by β-oxidation is used for ketogenesis and energy supply but also serves as a substrate for fatty acid synthesis via de novo lipogenesis and fatty acid elongation. Acetyl-CoA transport over the mitochondrial membrane is facilitated by increased pyruvate/malate cycling, which generates NADPH to support the lipogenic flux. In parallel, hepatic glucose uptake and glycolysis are suppressed, and the contribution of acetyl-CoA from hepatic glucose metabolism to the lipogenic flux is consequently reduced. Glycerol is converted into glucose 6-phosphate via the gluconeogenic pathway. Glucose 6-phosphate (G-6-P) cycles through the pentose phosphate pathway to triose phosphate and back to Glc-6-P and PPP, thereby generating NADPH.
